5,6-Epoxy-18R-HEPE (cpd19445) in ModelSEED biochemistry

formula C20H27O4, charge -1, mass 332.0; SMILES CC[C@@H](O)/C=C/C=C\C/C=C/C=C/C=C/C1OC1CCCC(=O)[O-]; InChIKey ZPAJZAMPZXISSE-LZXXFFAVSA-M

Synonyms: 4-{3-[(1E,3E,5E,8E,10E,12R)-12-hydroxytetradeca-1,3,5,8,10-pentaen-1-yl]oxiran-2-yl}butanoate; 5,6-Epoxy,18R-hydroxy-7E,9E,11Z,14Z,16E-eicosapentaenoic acid; 5,6-epoxy,18R-hydroxy-eicosapentaenoate; 5,6-epoxy,18R-hydroxy-icosapentaenoate

KEGG C18175; MetaCyc CPD66-70

Consumed in:
- 5,6-Epoxy-18R-HEPE + Donor-H2 <=> Resolvin E2 + Acceptor (rxn41320)
- H2O + 5,6-Epoxy-18R-HEPE <=> Resolvin E1 (rxn47798)